EC 1.4.3.8: ethanolamine oxidase (BRENDA)

Protein:
- Arthrobacter sp. FERM P-06240 [Pereira 2016]
- Bacterium ATCC 13796, Arthrobacter sp.; Pseudomonas sp. [Narrod 1966, Narrod 1964]
- blowfly; Phormia regina [Kulkarni 1973]

Natural substrates and products:
- ethanolamine + H2O + O2 -> glycolaldehyde + NH3 + H2O2; Arthrobacter sp. FERM P-06240 [Pereira 2016]
- ethanolamine + H2O + O2 => glycolaldehyde + NH3 + H2O2 (aerobic catabolism of ethanolamine); Pseudomonas sp. [Narrod 1964]

Substrates and products:
- no activity with: ethylamine, n-propylamine, putrescine, choline and phosphoethanolamine; Pseudomonas sp. [Narrod 1966, Narrod 1964]
- 1-amino-2-propanol + H2O + O2 -> 2-hydroxy-propionic aldehyde + NH3 + H2O2; Pseudomonas sp. [Narrod 1966]
- 1-amino-2-propanol + H2O + O2 -> 2-hydroxy-propionic aldehyde + NH3 + H2O2 (18% of the activity with ethanolamine); Pseudomonas sp. [Narrod 1964]
- 3-amino-1-propanol + H2O + O2 -> 3-hydroxy-propionic aldehyde + NH3 + H2O2; Pseudomonas sp. [Narrod 1966]
- 3-amino-1-propanol + H2O + O2 -> 3-hydroxy-propionic aldehyde + NH3 + H2O2 (56% of the activity with ethanolamine); Pseudomonas sp. [Narrod 1964]
- ethanolamine + H2O + O2 -> glycolaldehyde + NH3 + H2O2 (under aerobic conditions); Phormia regina [Kulkarni 1973]
- ethanolamine + H2O + O2 => glycolaldehyde + NH3 + H2O2 (under aerobic conditions); Pseudomonas sp. [Narrod 1966, Narrod 1964]

Metals and ions:
- Ca2+ (activates the dialyzed enzyme, regeneration of 50% of the initial activity); Phormia regina [Kulkarni 1973]
- Ni2+ (slight stimulation); Phormia regina [Kulkarni 1973]
- Zn2+ (activates the dialyzed enzyme, regeneration of 50% of initial activity); Phormia regina [Kulkarni 1973]

Activators (+):
- no stimulation of activity by FAD, pyridoxalphosphate, NAD+, NADP+; Phormia regina [Kulkarni 1973]
- no stimulation of activity by FAD, pyridoxalphosphate, NAD+, NADP+, FMN or tetrazolium dyes; Pseudomonas sp. [Narrod 1964]

Inhibitors (-):
- not: 8-hydroxyquinoline; Phormia regina [Kulkarni 1973]
- 2-mercaptoethanol; Pseudomonas sp., Phormia regina [Narrod 1966, Narrod 1964, Kulkarni 1973]
- Co2+; Phormia regina [Kulkarni 1973]
- cysteine; Pseudomonas sp., Phormia regina [Narrod 1966, Narrod 1964, Kulkarni 1973]
- Dibenzylamine; Phormia regina [Kulkarni 1973]
- glutathione; Pseudomonas sp. [Narrod 1966, Narrod 1964]
- glutathione (no effect); Phormia regina [Kulkarni 1973]
- hydrazine; Pseudomonas sp., Phormia regina [Narrod 1966, Narrod 1964, Kulkarni 1973]
- hydroxylamine; Pseudomonas sp., Phormia regina [Narrod 1966, Narrod 1964, Kulkarni 1973]
- Iproniazide; Pseudomonas sp. [Narrod 1966, Narrod 1964]
- isoniazide; Pseudomonas sp. [Narrod 1966]
- isoniazide (low inhibition); Pseudomonas sp. [Narrod 1964]
- KCN; Phormia regina [Kulkarni 1973]
- Quinacrine; Pseudomonas sp., Phormia regina [Narrod 1966, Narrod 1964, Kulkarni 1973]
- Semicarbazide; Pseudomonas sp., Phormia regina [Narrod 1966, Narrod 1964, Kulkarni 1973]
- Sodium azide; Phormia regina [Kulkarni 1973]
- Sodium bisulfite; Pseudomonas sp., Phormia regina [Narrod 1966, Narrod 1964, Kulkarni 1973]
- sodium-diethyldithiocarbamate; Phormia regina [Kulkarni 1973]

KM:
- 0.16 mM for ethanolamine; Phormia regina [Kulkarni 1973]
- 5 mM for ethanolamine; Pseudomonas sp. [Narrod 1966, Narrod 1964]

Specific activity:
- 0.00026 µmol/min/mg; Phormia regina [Kulkarni 1973]
- 0.0621 µmol/min/mg; Pseudomonas sp. [Narrod 1966, Narrod 1964]

Localisation:
- no activity in mitochondria; Phormia regina [Kulkarni 1973]
- cytoplasm; Phormia regina [Kulkarni 1973]

Source tissue:
- enzyme more active in larvae than in adults; Pseudomonas sp. [Narrod 1964]
- egg (low activity); Phormia regina [Kulkarni 1973]
- larva; Phormia regina [Kulkarni 1973]
- pupa (low activity); Phormia regina [Kulkarni 1973]

pH optimum:
- 7.8; Phormia regina [Kulkarni 1973]
- 8; Pseudomonas sp. [Narrod 1966, Narrod 1964]

pH range:
- 7-8.2 (pH 7.0: about 50% of activity maximum, pH 8.2: 37% of activity maximum); Phormia regina [Kulkarni 1973]
- 7-9.8 (half-maximal activities at pH 7 and pH 9.8); Pseudomonas sp. [Narrod 1964]

Temperature optimum:
- 37 °C; Phormia regina [Kulkarni 1973]

Temperature range:
- 26-48 °C (half-maximal activities at 26°C and 48°C); Phormia regina [Kulkarni 1973]

Stability:
- dialysis causes inactivation, activity cannot be restored by addition of pyridoxal phosphate, FAD, NAD+, NADP+ alone or in combination with divalent cations; Phormia regina [Kulkarni 1973]

Storage:
- -5°C, 6 months, stable; Pseudomonas sp. [Narrod 1966]
- more unstable, cannot be stored; Phormia regina [Kulkarni 1973]

Cloning:
- expressed in Escherichia coli EG-13 cells; Arthrobacter sp. FERM P-06240 [Pereira 2016]

Names used:
- AAO; Arthrobacter sp. FERM P-06240 [Pereira 2016]
- AO1; Arthrobacter sp. FERM P-06240 [Pereira 2016]

References:
[Narrod 1966] Narrod, S.A.; Jakoby, W.B. Ethanolamine oxidase (1966), Methods Enzymol., 8, 354-357.
[Narrod 1964] Narrod, S.A.; Jakoby, W.B. Metabolism of ethanolamine, an ethanoloxidase (1964), J. Biol. Chem., 239, 2189-2193.
[Kulkarni 1973] Kulkarni, A.P.; Hodgson, E. Ethanolamine oxidase from the blowfly, Phormia regina (Diptera: Insecta) (1973), Comp. Biochem. Physiol. B, 44, 407-422.
[Pereira 2016] Pereira, B.; Zhang, H.; De Mey, M.; Lim, C.G.; Li, Z.J.; Stephanopoulos, G. Engineering a novel biosynthetic pathway in Escherichia coli for production of renewable ethylene glycol (2016), Biotechnol. Bioeng., 113, 376-383 .